# plasma membrane transmembrane
Organism: Homo sapiens
Source: OmniPath, locational category of intercellular communication

Members (1940):
1. , 113, ABCA7, ABCA8, ABCB1, ABCC1, ACE, ACE2, ACKR1, ACKR3, ACKR4, ACP2, ACP3, ACP4, ACVR1, ACVR1B, ACVR1C, ACVR2A, ACVR2B, ACVRL1, ADAM10, ADAM11, ADAM12, ADAM15, ADAM17, ADAM18, ADAM19, ADAM2, ADAM20, ADAM21, ADAM22, ADAM23, ADAM28, ADAM29, ADAM32, ADAM33, ADAM7, ADAM8, ADAM9, ADCYAP1R1, ADGRA1, ADGRA2, ADGRA3, ADGRB1, ADGRB2, ADGRB3, ADGRD1, ADGRD2, ADGRE1, ADGRE2
2. ADGRE3, ADGRE4P, ADGRE5, ADGRF1, ADGRF2P, ADGRF3, ADGRF4, ADGRF5, ADGRG1, ADGRG2, ADGRG3, ADGRG4, ADGRG5, ADGRG6, ADGRG7, ADGRL1, ADGRL2, ADGRL3, ADGRL4, ADGRV1, ADIPOR1, ADIPOR2, ADORA1, ADORA2A, ADORA2B, ADORA3, ADRA1A, ADRA1B, ADRA1D, ADRA2A, ADRA2B, ADRA2C, ADRB1, ADRB2, ADRB3, AGER, AGR2, AGTR1, AGTR2, AJAP1, ALCAM, ALK, AMFR, AMHR2, AMIGO1, AMIGO2, AMIGO3, AMN, ANO5, ANO6
3. ANO9, ANPEP, ANTXR1, ANTXR2, ANTXRL, APCDD1, APLNR, APLP1, APLP2, APP, AREG, ARL10, ARMH4, ARSF, ASGR1, ASGR2, ASIC1, ATP1A1, ATP1A3, ATP1B1, ATP1B2, ATP1B3, ATP6AP1, ATP6AP2, ATP6V0A2, ATRAID, ATRN, ATRNL1, AVPR1A, AVPR1B, AVPR2, AXL, BACE1, BACE2, BAMBI, BCAM, BDKRB1, BDKRB2, BEX3, BMPR1A, BMPR1B, BMPR2, BOC, BRS3, BSG, BST2, BTC, BTLA, BTN1A1, BTN2A1
4. BTN2A2, BTN2A3P, BTN3A1, BTN3A2, BTN3A3, BTNL10P, BTNL3, BTNL8, BTNL9, BUD31, C11orf24, C11orf87, C19orf18, C1orf159, C1orf210, C3AR1, C5AR1, C5AR2, CA12, CA14, CA9, CACHD1, CACNA2D1, CACNA2D2, CACNA2D3, CACNA2D4, CADM1, CADM2, CADM3, CADM4, CALCRL, CANX, CASD1, CASR, CATSPERD, CATSPERE, CATSPERG, CBARP, CCKAR, CCKBR, CCR1, CCR10, CCR2, CCR3, CCR4, CCR5, CCR6, CCR7, CCR8, CCR9
5. CCRL2, CD101, CD151, CD163, CD163L1, CD164, CD164L2, CD180, CD19, CD1A, CD1B, CD1C, CD1D, CD1E, CD2, CD200, CD200R1, CD200R1L, CD207, CD22, CD226, CD244, CD247, CD248, CD27, CD274, CD276, CD28, CD300A, CD300C, CD300E, CD300LB, CD300LD, CD300LF, CD300LG, CD302, CD320, CD33, CD34, CD36, CD37, CD3D, CD3E, CD3G, CD4, CD40, CD40LG, CD44, CD46, CD47
6. CD48, CD5, CD53, CD55, CD58, CD6, CD63, CD68, CD7, CD74, CD79A, CD79B, CD80, CD81, CD82, CD83, CD84, CD86, CD8A, CD8B, CD8B2, CD93, CD96, CD99, CD99L2, CDCP1, CDH1, CDH10, CDH11, CDH12, CDH15, CDH16, CDH17, CDH18, CDH19, CDH2, CDH20, CDH22, CDH23, CDH24, CDH26, CDH3, CDH4, CDH5, CDH6, CDH7, CDH8, CDH9, CDHR1, CDHR2
7. CDHR3, CDHR4, CDHR5, CDON, CEACAM1, CEACAM19, CEACAM20, CEACAM21, CEACAM3, CEACAM4, CEACAM6, CELSR1, CELSR2, CELSR3, CHL1, CHODL, CHRM1, CHRM2, CHRM3, CHRM4, CHRM5, CHRNA3, CLCA2, CLCA4, CLDN12, CLEC10A, CLEC12A, CLEC14A, CLEC1B, CLEC2D, CLEC4M, CLEC5A, CLMP, CLSTN1, CLSTN2, CLSTN3, CLTRN, CMKLR1, CNNM2, CNNM3, CNNM4, CNR1, CNR2, CNTFR, CNTN1, CNTN3, CNTNAP1, CNTNAP2, CNTNAP3, CNTNAP3B
8. CNTNAP4, CNTNAP5, COLEC12, CPD, CPM, CR1, CR2, CRB1, CRB2, CRB3, CRHR1, CRHR2, CRIM1, CRLF1, CRLF2, CRTAM, CSF1, CSF1R, CSF2RA, CSF2RB, CSF3R, CSMD1, CSMD2, CSPG4, CSPG5, CTLA4, CTXN1, CX3CL1, CX3CR1, CXADR, CXCL16, CXCR1, CXCR2, CXCR3, CXCR4, CXCR5, CXCR6, CXorf66, CYB5D2, CYBB, CYSLTR1, CYSLTR2, CYYR1, DAG1, DCBLD1, DCBLD2, DCC, DCHS1, DCHS2, DCT
9. DDR1, DDR2, DGCR2, DGKE, DLK1, DLK2, DLL1, DLL3, DLL4, DMXL2, DNER, DPEP1, DRD1, DRD2, DRD3, DRD4, DRD5, DSC1, DSC2, DSC3, DSCAM, DSCAML1, DSG1, DSG2, DSG3, DSG4, ECE1, ECSCR, EDA2R, EDAR, EDNRA, EDNRB, EFNA4, EFNA5, EFNB1, EFNB2, EFNB3, EGF, EGFR, ELAPOR1, ELAPOR2, ELFN1, ELFN2, EMB, EMC1, EMCN, ENG, ENPP1, ENPP3, ENPP4
10. ENPP5, ENPP7, EPCAM, EPGN, EPHA1, EPHA10, EPHA2, EPHA3, EPHA4, EPHA5, EPHA6, EPHA7, EPHA8, EPHB1, EPHB2, EPHB3, EPHB4, EPHB6, EPOR, ERBB2, ERBB3, ERBB4, EREG, ERMAP, ERVFC1, ERVFC1-1, ERVFRD-1, ERVK-18, ERVK-19, ERVK-21, ERVK-24, ERVK-25, ERVK-5, ERVK-6, ERVK-7, ERVK-9, ERVK11-1, ERVK13-1, ERVMER34-1, ERVPABLB-1, ERVS71-1, ERVV-1, ERVV-2, ERVW-1, ESAM, EVC, EVC2, EVI2A, EVI2B, EXTL2
11. F11R, F2R, F2RL1, F2RL2, F2RL3, F3, FAAH, FAM171A1, FAM171A2, FAM171B, FAM174A, FAM174B, FAM174C, FAM187A, FAM187B, FAS, FAT1, FAT2, FAT3, FAT4, FCAMR, FCAR, FCER1A, FCER1G, FCER2, FCGR1A, FCGR1BP, FCGR2A, FCGR2B, FCGR2C, FCGR3A, FCGR3B, FCGRT, FCMR, FCRL1, FCRL2, FCRL3, FCRL4, FCRL5, FCRL6, FFAR1, FFAR2, FFAR3, FFAR4, FGFR1, FGFR2, FGFR3, FGFR4, FGFRL1, FGL2
12. FIMP, FLRT1, FLRT2, FLRT3, FLT1, FLT3, FLT3LG, FLT4, FNDC10, FNDC4, FNDC5, FNDC9, FOLR1, FOLR3, FPR1, FPR2, FPR3, FRAS1, FREM2, FRRS1L, FSHR, FXYD1, FXYD2, FXYD3, FXYD4, FXYD5, FXYD6, FXYD6P3, FXYD7, FZD10, FZD2, FZD3, FZD4, FZD5, FZD6, FZD7, FZD8, FZD9, GABBR1, GABBR2, GABRA2, GABRB3, GALNT1, GALR1, GALR2, GALR3, GAPT, GCGR, GDE1, GFRA1
13. GFRA4, GFRAL, GHR, GHRHR, GHSR, GINM1, GIPR, GLG1, GLIPR1, GLIPR1L2, GLMP, GLP1R, GLP2R, GNRHR2, GP1BA, GP1BB, GP5, GP6, GP9, GPA33, GPBAR1, GPC1, GPC4, GPER1, GPM6B, GPNMB, GPR101, GPR107, GPR108, GPR119, GPR132, GPR135, GPR137B, GPR137C, GPR139, GPR141, GPR142, GPR143, GPR146, GPR148, GPR150, GPR151, GPR152, GPR155, GPR156, GPR160, GPR161, GPR171, GPR173, GPR174
14. GPR176, GPR18, GPR182, GPR183, GPR19, GPR20, GPR21, GPR22, GPR25, GPR26, GPR27, GPR31, GPR32, GPR34, GPR35, GPR37L1, GPR39, GPR42, GPR45, GPR50, GPR52, GPR55, GPR61, GPR63, GPR65, GPR68, GPR75, GPR78, GPR82, GPR83, GPR84, GPR85, GPR87, GPR88, GPR89A, GPRC5A, GPRC5B, GPRC5C, GPRC5D, GPRC6A, GRIA2, GRID1, GRIK3, GRM1, GRM2, GRM3, GRM4, GRM5, GRM6, GRM7
15. GRM8, GRPR, GUCY2C, GUCY2D, GUCY2F, GYPA, GYPB, GYPC, GYPE, HAVCR1, HAVCR2, HBEGF, HCAR1, HCAR2, HCAR3, HCRTR1, HCRTR2, HCST, HEG1, HEPACAM, HEPACAM2, HEPH, HEPHL1, HERVK, HEXIM1, HFE, HHLA2, HIDE1, HLA-A, HLA-B, HLA-C, HLA-DMA, HLA-DMB, HLA-DOA, HLA-DOB, HLA-DPA1, HLA-DPB1, HLA-DQA1, HLA-DQA2, HLA-DQB1, HLA-DQB2, HLA-DRA, HLA-DRB1, HLA-DRB3, HLA-DRB4, HLA-DRB5, HLA-E, HLA-F, HLA-G, HLA-H
16. HMMR, HRH1, HRH2, HRH3, HRH4, HTR1A, HTR1B, HTR1D, HTR1E, HTR1F, HTR2A, HTR2B, HTR2C, HTR4, HTR5A, HTR6, HTR7, ICAM1, ICAM2, ICAM3, ICAM4, ICAM5, ICOS, ICOSLG, IFNAR1, IFNAR2, IFNGR1, IFNGR2, IFNLR1, IGDCC3, IGDCC4, IGF1R, IGF2R, IGFLR1, IGHD, IGHM, IGSF1, IGSF11, IGSF23, IGSF3, IGSF5, IGSF6, IGSF8, IGSF9, IGSF9B, IL10RA, IL10RB, IL11RA, IL12RB1, IL12RB2
17. IL13RA1, IL13RA2, IL15RA, IL17RA, IL17RB, IL17RC, IL17RD, IL17RE, IL18R1, IL18RAP, IL1R1, IL1R2, IL1RAP, IL1RAPL1, IL1RAPL2, IL1RL1, IL1RL2, IL20RA, IL20RB, IL21R, IL22RA1, IL22RA2, IL23R, IL27RA, IL2RA, IL2RB, IL2RG, IL31RA, IL3RA, IL4R, IL5RA, IL6R, IL6ST, IL7R, IL9R, ILDR1, IMPG2, INAFM1, INAFM2, INSR, INSRR, ISLR2, ITFG1, ITGA1, ITGA10, ITGA11, ITGA2, ITGA2B, ITGA3, ITGA4
18. ITGA5, ITGA6, ITGA7, ITGA8, ITGA9, ITGAD, ITGAE, ITGAL, ITGAM, ITGAV, ITGAX, ITGB1, ITGB1BP1, ITGB2, ITGB3, ITGB4, ITGB5, ITGB6, ITGB7, ITGB8, ITGBL1, ITM2B, ITPRIP, ITPRIPL1, ITPRIPL2, IZUMO1, IZUMO2, IZUMO3, JAG1, JAG2, JAM2, JAM3, JAML, JMJD6, JTB, KCNA3, KCNE1, KCNE2, KCNE3, KCNE4, KCNE5, KCT2, KDR, KIAA0319, KIAA0319L, KIAA1549L, KIAA2013, KIR2DL1, KIR2DL2, KIR2DL3
19. KIR2DL4, KIR2DL5A, KIR2DL5B, KIR2DS1, KIR2DS2, KIR2DS3, KIR2DS4, KIR2DS5, KIR3DL1, KIR3DL2, KIR3DL3, KIR3DS1, KIRREL1, KIRREL2, KIRREL3, KISS1R, KIT, KITLG, KL, KLB, KLRB1, KLRC1, KLRC2, KLRC3, KLRC4, KLRD1, KLRF1, KLRG1, KLRK1, KREMEN1, KREMEN2, L1CAM, LAG3, LAIR1, LAMP1, LAMP2, LAMP3, LAMP5, LAT, LAT2, LAX1, LAYN, LCT, LDLR, LDLRAD3, LEPR, LGR4, LGR5, LGR6, LHCGR
20. LHFPL1, LHFPL2, LHFPL3, LHFPL4, LHFPL5, LHFPL6, LHFPL7, LIFR, LILRA1, LILRA2, LILRA3, LILRA4, LILRA5, LILRA6, LILRB1, LILRB2, LILRB3, LILRB4, LILRB5, LIME1, LINGO1, LINGO2, LINGO3, LINGO4, LMAN2, LMAN2L, LMTK3, LNPEP, LPAR2, LPAR3, LPAR4, LPAR5, LPAR6, LRCH4, LRFN1, LRFN2, LRFN3, LRFN4, LRFN5, LRIG1, LRIG2, LRIG3, LRIT2, LRIT3, LRP1, LRP10, LRP11, LRP12, LRP1B, LRP2
21. LRP3, LRP4, LRP5, LRP6, LRP8, LRRC15, LRRC19, LRRC25, LRRC26, LRRC32, LRRC37A, LRRC37A2, LRRC37A3, LRRC37B, LRRC38, LRRC4, LRRC4B, LRRC4C, LRRC52, LRRC53, LRRC55, LRRC70, LRRN1, LRRN2, LRRN3, LRRN4, LRRN4CL, LRRTM1, LRRTM2, LRRTM3, LRRTM4, LRTM1, LRTM2, LSAMP, LSMEM1, LSR, LTB4R, LTB4R2, LTBR, LTK, LY6G6F, LY6K, LY75, LY9, LY96, LYPD3, LYSMD3, LYSMD4, LYVE1, M6PR
22. MADCAM1, MAG, MANSC1, MANSC4, MAS1, MAS1L, MC1R, MC2R, MC3R, MC4R, MC5R, MCAM, MCHR1, MCHR2, MCOLN1, MEGF10, MEGF11, MEGF8, MEGF9, MEP1A, MEP1B, MERTK, MET, MFAP3, MFAP3L, MFSD4B, MGRN1, MIA3, MICA, MICB, MILR1, MLNR, MME, MMGT1, MMP14, MMP15, MMP16, MMP24, MOG, MOXD1, MPIG6B, MPL, MPZ, MPZL1, MPZL2, MPZL3, MR1, MRC1, MRC2, MRGPRD
23. MRGPRE, MRGPRF, MRGPRX1, MRGPRX2, MRGPRX3, MRGPRX4, MS4A1, MSLNL, MST1R, MTCL3, MTNR1A, MTNR1B, MUC1, MUC12, MUC13, MUC15, MUC16, MUC17, MUC21, MUC22, MUC3A, MUC4, MUCL3, MUSK, MXRA7, MXRA8, MYOF, NAGPA, NCAM1, NCAM2, NCLN, NCMAP, NCR1, NCR2, NCR3, NCR3LG1, NCSTN, NECTIN1, NECTIN2, NECTIN3, NECTIN4, NEGR1, NEO1, NETO1, NETO2, NEU1, NFAM1, NFASC, NGFR, NLGN1
24. NLGN2, NLGN3, NLGN4X, NLGN4Y, NMBR, NMUR1, NMUR2, NOMO3, NOTCH1, NOTCH2, NOTCH3, NOTCH4, NPBWR1, NPBWR2, NPC1, NPFFR1, NPFFR2, NPHS1, NPR1, NPR2, NPR3, NPSR1, NPTN, NPY1R, NPY2R, NPY4R, NPY5R, NPY6R, NRAC, NRCAM, NRG1, NRG2, NRG3, NRG4, NRP1, NRP2, NRROS, NRXN1, NRXN2, NRXN3, NT5E, NTRK1, NTRK2, NTRK3, NTSR1, NTSR2, NUP210, OGFR, OLR1, OPALIN
25. OPN1LW, OPN1MW, OPN1SW, OPN3, OPN4, OPN5, OPRK1, OPRL1, OPRM1, OR10A4, OR10A5, OR10A7, OR10AD1, OR10G8, OR10G9, OR10H1, OR10H2, OR10H3, OR10H4, OR10J1, OR10J5, OR10Q1, OR10S1, OR10T2, OR10X1, OR10Z1, OR11A1, OR11H6, OR12D2, OR12D3, OR13C3, OR13C4, OR13C5, OR13C9, OR14A16, OR14C36, OR14L1, OR1A1, OR1A2, OR1D2, OR1D4, OR1E1, OR1E2, OR1F1, OR1F2P, OR1G1, OR1I1, OR1L8, OR1M1, OR1S1
26. OR1S2, OR2A4, OR2AG1, OR2AP1, OR2B11, OR2B2, OR2C1, OR2C3, OR2D2, OR2D3, OR2F1, OR2H1, OR2H2, OR2M5, OR2S2, OR2T10, OR2T12, OR2T34, OR2T4, OR2W1, OR2Y1, OR3A1, OR3A3, OR4C12, OR4D2, OR4F3, OR4K14, OR4L1, OR4S1, OR4S2, OR4X2, OR51A7, OR51B2, OR51B4, OR51E2, OR51F1, OR51L1, OR51S1, OR52A1, OR52B2, OR52R1, OR52W1, OR52Z1P, OR56B4, OR5A2, OR5AR1, OR5B21, OR5D18, OR5I1, OR5L1
27. OR5M3, OR5M8, OR5P2, OR5P3, OR5T2, OR5V1, OR6A2, OR6C6, OR6K6, OR6N1, OR6P1, OR6Q1, OR6T1, OR7A17, OR7A5, OR7C2, OR7D2, OR7D4, OR8B12, OR8B4, OR8B8, OR8H1, OR8I2, OR8K3, OR8K5, OR8U3, OR9G4, OR9I1, OSMR, OSTM1, OXER1, OXGR1, OXTR, P2RX7, P2RY1, P2RY10, P2RY11, P2RY12, P2RY13, P2RY14, P2RY2, P2RY4, P2RY6, P2RY8, PAG1, PANX1, PAQR3, PAQR5, PAQR6, PAQR7
28. PAQR9, PARM1, PCDH1, PCDH10, PCDH11X, PCDH11Y, PCDH12, PCDH15, PCDH17, PCDH18, PCDH19, PCDH20, PCDH7, PCDH8, PCDH9, PCDHA1, PCDHA10, PCDHA11, PCDHA12, PCDHA13, PCDHA2, PCDHA3, PCDHA4, PCDHA5, PCDHA6, PCDHA7, PCDHA8, PCDHA9, PCDHAC1, PCDHAC2, PCDHB1, PCDHB10, PCDHB11, PCDHB12, PCDHB13, PCDHB14, PCDHB15, PCDHB16, PCDHB18P, PCDHB2, PCDHB3, PCDHB4, PCDHB5, PCDHB6, PCDHB7, PCDHB8, PCDHB9, PCDHGA1, PCDHGA10, PCDHGA11
29. PCDHGA12, PCDHGA2, PCDHGA3, PCDHGA4, PCDHGA5, PCDHGA6, PCDHGA7, PCDHGA8, PCDHGA9, PCDHGB1, PCDHGB2, PCDHGB3, PCDHGB4, PCDHGB5, PCDHGB6, PCDHGB7, PCDHGC3, PCDHGC4, PCDHGC5, PDCD1, PDCD1LG2, PDGFRA, PDGFRB, PDPN, PDZK1IP1, PEAR1, PECAM1, PGAP6, PI16, PIANP, PIEZO1, PIGR, PIGT, PIK3IP1, PILRA, PILRB, PKHD1, PKHD1L1, PLA2R1, PLAUR, PLB1, PLPP1, PLPP3, PLVAP, PLXDC1, PLXDC2, PLXNA1, PLXNA2, PLXNA3, PLXNA4
30. PLXNB1, PLXNB2, PLXNB3, PLXNC1, PLXND1, PMEL, PMEPA1, PODXL, PODXL2, POPDC1, PRCD, PRIMA1, PRLHR, PRLR, PRNP, PROCR, PROKR1, PROKR2, PROM1, PROM2, PRPH, PRPH2, PRR7, PRRG1, PRRG2, PRRG3, PRRG4, PRSS8, PRTG, PTAFR, PTCH1, PTCH2, PTCRA, PTGDR, PTGDR2, PTGER1, PTGER2, PTGER3, PTGER4, PTGFR, PTGFRN, PTGIR, PTH1R, PTH2R, PTK7, PTPRA, PTPRB, PTPRC, PTPRCAP, PTPRD
31. PTPRE, PTPRF, PTPRG, PTPRH, PTPRJ, PTPRK, PTPRM, PTPRN, PTPRN2, PTPRO, PTPRQ, PTPRR, PTPRS, PTPRT, PTPRU, PTPRZ1, PTTG1IP, PVR, QRFPR, QSOX1, QSOX2, RAET1E, RAET1G, RAMP1, RAMP2, RAMP3, RASSF8, RECK, RELL1, RELL2, RELT, RET, RGR, RHBDF2, RHEX, RHO, RNF13, RNF130, RNF149, RNF150, RNF43, ROBO1, ROBO2, ROBO3, ROBO4, ROM1, ROR1, ROR2, ROS1, RPN1
32. RPN2, RPSA, RRH, RXFP1, RXFP2, RXFP3, RXFP4, RYK, S1PR1, S1PR2, S1PR3, S1PR4, S1PR5, SCARA5, SCARB1, SCARF1, SCARF2, SCART1, SCIMP, SCN1B, SCN2B, SCN3B, SCN4B, SCNN1D, SCTR, SDC1, SDC2, SDC3, SDC4, SDK1, SDK2, SECTM1, SEL1L, SEL1L2, SELE, SELL, SELP, SELPLG, SEMA4A, SEMA4B, SEMA4C, SEMA4D, SEMA4F, SEMA4G, SEMA5A, SEMA5B, SEMA6A, SEMA6B, SEMA6C, SEMA6D
33. SEMA7A, SERTM1, SEZ6, SEZ6L2, SGCA, SGCB, SGCD, SGCE, SGCZ, SHISA4, SHISA6, SHISA7, SHISA8, SHISA9, SHISAL1, SIDT2, SIGIRR, SIGLEC1, SIGLEC10, SIGLEC11, SIGLEC12, SIGLEC14, SIGLEC15, SIGLEC16, SIGLEC5, SIGLEC6, SIGLEC7, SIGLEC8, SIGLEC9, SIGLECL1, SIGMAR1, SIRPA, SIRPB1, SIRPB2, SIRPG, SIT1, SLAMF1, SLAMF6, SLAMF7, SLAMF8, SLAMF9, SLC12A6, SLC12A7, SLC12A9, SLC14A1, SLC22A16, SLC23A2, SLC26A5, SLC27A6, SLC29A1
34. SLC29A2, SLC29A4, SLC2A1, SLC2A4, SLC38A1, SLC39A10, SLC39A14, SLC39A6, SLC3A2, SLC44A1, SLC46A1, SLC4A7, SLC51B, SLC6A6, SLC7A5, SLC8A1, SLC8B1, SLC9A1, SLCO2A1, SLCO3A1, SLCO4A1, SLCO4C1, SLITRK1, SLITRK2, SLITRK3, SLITRK4, SLITRK5, SLITRK6, SMAGP, SMIM10, SMIM11, SMIM24, SMIM3, SMIM43, SMIM7, SMIM9, SMO, SNORC, SORCS1, SORCS2, SORL1, SORT1, SPINT1, SPINT2, SPN, SPPL2A, SPPL2B, SSR1, SSR2, SSTR1
35. SSTR2, SSTR3, SSTR4, SSTR5, STAB1, STAB2, STBD1, STEAP4, STIM1, STOML3, STRA6, STS, STYK1, SUCNR1, SUCO, SUSD1, SUSD2, SUSD3, SUSD4, SUSD5, SUSD6, SV2A, SYT15, TAAR2, TAAR3P, TAAR5, TAAR6, TAAR8, TAAR9, TACR2, TACSTD2, TARM1, TAS1R1, TAS1R2, TAS1R3, TBXA2R, TCTN2, TCTN3, TEK, TENM1, TENM2, TEX29, TFG, TFR2, TFRC, TGFA, TGFBR1, TGFBR2, TGFBR3, TGFBR3L
36. THBD, THSD1, THSD7A, THSD7B, TIE1, TIGIT, TIMD4, TLR1, TLR10, TLR2, TLR3, TLR4, TLR5, TLR6, TLR7, TLR8, TLR9, TM2D1, TM2D3, TM4SF1, TM4SF4, TM4SF5, TM7SF3, TM9SF1, TM9SF3, TMCO3, TMDD1, TMED1, TMED4, TMED7, TMED9, TMEFF1, TMEFF2, TMEM108, TMEM11, TMEM119, TMEM123, TMEM131L, TMEM132A, TMEM132B, TMEM132C, TMEM132D, TMEM132E, TMEM154, TMEM181, TMEM190, TMEM210, TMEM213, TMEM219, TMEM231
37. TMEM25, TMEM273, TMEM81, TMEM87A, TMEM87B, TMEM89, TMEM9, TMEM92, TMIE, TMIGD1, TMIGD2, TMPRSS12, TMPRSS5, TMX3, TMX4, TNFRSF10A, TNFRSF10B, TNFRSF10D, TNFRSF11A, TNFRSF11B, TNFRSF12A, TNFRSF13B, TNFRSF13C, TNFRSF14, TNFRSF17, TNFRSF18, TNFRSF19, TNFRSF1A, TNFRSF1B, TNFRSF21, TNFRSF25, TNFRSF4, TNFRSF6B, TNFRSF8, TNFRSF9, TNFSF18, TP53I13, TPBG, TPBGL, TPO, TPRA1, TPSG1, TRA, TRABD, TRABD2A, TRABD2B, TRAC, TRAF2, TRAF3, TRAF5
38. TRAT1, TRB, TRBC1, TRBC2, TRDC, TREM1, TREM2, TREML1, TREML2, TREML4, TRGC1, TRGC2, TRHR, TRIL, TRPV2, TSHR, TSPAN1, TSPAN10, TSPAN12, TSPAN13, TSPAN14, TSPAN15, TSPAN16, TSPAN17, TSPAN18, TSPAN19, TSPAN2, TSPAN31, TSPAN32, TSPAN4, TSPAN5, TSPAN6, TSPAN7, TSPAN8, TSPAN9, TTMP, TTYH2, TTYH3, TXNDC15, TYR, TYRO3, TYROBP, TYRP1, UGT1A9, UGT8, ULBP2, UMODL1, UNC5A, UNC5B, UNC5C
39. UNC5CL, UNC5D, UPK1A, UPK1B, UPK2, UPK3BL1, UPK3BL2, USH2A, UTS2R, VAMP5, VASN, VCAM1, VIPR1, VIPR2, VLDLR, VNN2, VSIG1, VSIG10, VSIG10L, VSIG10L2, VSIG2, VSIG4, VSIG8, VSIR, VSTM1, VSTM2B, VSTM4, VSTM5, VTCN1, WLS, XCR1, XG, ZAN, ZDHHC5, ZNRF3, ZP1, ZP2, ZP3, ZP4, ZPLD1